Leu_leader regulon
Shewanella woodyi ATCC 51908, RegPrecise 3

Biological process: Branched-chain amino acid biosynthesis
Regulator family: RF00512
Regulog: Leu_leader - Shewanellaceae
Regulator type: RNA regulatory element
Size: 4 genes in 1 operons
Method: comparative genomics reconstruction; positions are relative to the first gene's start codon

Regulated operons:
- leuA-leuB-leuC-leuD. Element: AGATGAATATTAGCC... at -199 (score 24.8). Genes: leuA (Swoo_4550): 2-isopropylmalate synthase (EC 2.3.3.13); leuB (Swoo_4549): 3-isopropylmalate dehydrogenase (EC 1.1.1.85); leuC (Swoo_4548): 3-isopropylmalate dehydratase large subunit (EC 4.2.1.33); leuD (Swoo_4547): 3-isopropylmalate dehydratase small subunit (EC 4.2.1.33).
